MNXR165168: reaction in the MetaNetX namespace

Reaction: digitoxigenin + H2O = (20,21)-dihydro-20-hydroxydigitoxigenin
Mass and charge balanced.
Compounds:
- digitoxigenin (MNXM50693; chebi:42219), C23H34O4, charge 0, SMILES C[C@]12CC[C@H](O)C[C@H]1CC[C@@H]1[C@@H]2CC[C@]2(C)[C@@H](C3=CC(=O)OC3)CC[C@]12O
- H2O (WATER; mnx:WATER), H2O, charge 0, SMILES [H]O[H]
- (20,21)-dihydro-20-hydroxydigitoxigenin (MNXM819573; metacycM:CPD-22599), C23H36O5, charge 0, SMILES C[C@]12CC[C@H](O)C[C@H]1CC[C@@H]1[C@@H]2CC[C@]2(C)[C@@H](C3(O)COC(=O)C3)CC[C@]12O

The same reaction in each source database:
- MetaCyc RXN-20958: (20,21)-dihydro-20-hydroxydigitoxigenin => digitoxigenin + H2O
